# 17-beta-hydroxysteroid dehydrogenase 14 (gene HSD17B14, UniProt Q9BPX1, HMDBP08862, locus 19q13.33); also called 17-beta-HSD 14, 17-beta-hydroxysteroid dehydrogenase DHRS10, Dehydrogenase/reductase SDR family member 10, Retinal short-chain dehydrogenase/reductase retSDR3

Organism: Homo sapiens
EC: 1.1.1.122
Location: Cytoplasm
General function: Involved in oxidoreductase activity
Specific function: Has NAD-dependent 17-beta-hydroxysteroid dehydrogenase activity. Converts oestradiol to oestrone. The physiological substrate is not known. Acts on oestradiol and 5-androstene-3- beta,17-beta-diol (in vitro)
Domains: adh_short (PF00106)

## Associated metabolites
NAD

## Gene Ontology
Function: binding; catalytic activity; oxidoreductase activity
Process: metabolic process; oxidation reduction

## References
PMID 15489334, PMID 12975309, PMID 10800688, PMID 17067289